Ethanolamine, choline, phosphocholine metabolism in an organism that the file does not name
Subsystem of OptFlux repository model iWV1314, a genome-scale metabolic model of an organism that the file does not name. It holds 7 reactions and 6 genes.

reaction | equation | compartment | EC | gene rule | PMID
r1558: Serine decarboxylase | L-serine_C3H7NO3 -> ethanolamine_C2H7NO + CO2_CO2 | cytosol | 4.1.1.- | - | -
r1559: Ethanolamine kinase | ATP_C10H16N5O13P3 + ethanolamine_C2H7NO -> ethanolamine phosphate_C2H8NO4P + ADP_C10H15N5O10P2 | cytosol | 2.7.1.82 | AO090038000268 | -
r1560: Phosphoethanolamine N-methyltransferase | ethanolamine phosphate_C2H8NO4P + 3 S-adenosyl-L-methionine_C15H22N6O5S -> 3 S-adenosyl-L-homocysteine_C14H20N6O5S + choline phosphate_C5H14NO4P | cytosol | 2.1.1.103 | AO090701000122 | -
r1563: Cholinephosphate cytidylyltransferase | CTP_C9H16N3O14P3 + choline phosphate_C5H14NO4P -> diphosphate_H4O7P2 + CDP-choline_C14H26N4O11P2 | cytosol | 2.7.7.15 | AO090005001594 | -
r1564: Phosphoethanolamine transferase | CTP_C9H16N3O14P3 + ethanolamine phosphate_C2H8NO4P -> CDP-ethanolamine_C11H20N4O11P2 + diphosphate_H4O7P2 | cytosol | 2.7.7.14 | AO090023001003 | -
r1562: Choline kinase | choline_C5H14NO + ATP_C10H16N5O13P3 -> choline phosphate_C5H14NO4P + ADP_C10H15N5O10P2 | cytosol | 2.7.1.32 | ZY029856 | -
r1561: Choline kinase | choline_C5H14NO + ATP_C10H16N5O13P3 -> choline phosphate_C5H14NO4P + ADP_C10H15N5O10P2 | cytosol | 2.7.1.32 | AO090005001098 | -

Genes: AO090038000268, AO090701000122, AO090023001003, AO090005001594, ZY029856, AO090005001098